Relations of Homo sapiens AMPH in PhosphoSitePlus, through Pathway Commons

AMPH has its phosphorylation controlled by CDK1 [PMID 11113134, 17419807, 18510355, 27251275]; CDK5 [PMID 11113134, 17419807, 18510355, 27251275]; CSNK2A1 [PMID 16945112]; DYRK1A [PMID 16733250, 27251275].